Bethlem myopathy
Organism: Homo sapiens
Source: DisGeNet, disease

Members (4):
- COL12A1, COL6A1, COL6A2, COL6A3